Organism: Escherichia coli K-12 MG1655
General function: regulation of protein complex assembly
Specific function: Interacts with the SecY protein in vivo. May bind preferentially to an uncomplexed state of SecY, thus functioning either as a chelating agent for excess SecY in the cell or as a regulatory factor that negatively controls the translocase function.

Gene Ontology
Function: cytoplasm; extrinsic component of cytoplasmic side of plasma membrane; regulation of protein complex assembly

Protein: Protein Syd (syd, b2793, UniProt P0A8U0)